Ammonium metabolism in TME and possible interplay with TME components
Ammonium metabolism rewiring in the prostate cancer microenvironment: Mechanisms and clinical prospects. Zihao Ye, et al. Front Oncol. 2025;15(NA). PMC12571628, F4

Ammonium metabolism in TME and possible interplay with TME components. This diagram vividly depicts the intricate dynamics within the TME. It showcases the metabolic symbiosis between cancer - associated fibroblasts (CAFs) and tumor cells like LNCaP, where CAFs secrete glutamine and α-ketoglutarate for tumor cells, with reciprocal exchanges via the extracellular matrix. In the oxygen-deprived TME, tumor cells generate lactate, which accumulates and triggers the upregulation of MCT1 and MCT4 transporters. This lactate not only induces histone-lactylation to potentially modify gene expression but also exerts a profound impact on immune cells, such as inhibiting the function of T and NK cells, skewing macrophage polarization towards the M2 phenotype, and engaging with GPR81 on T cells to upregulate the PD-1/PD-L1 pathway for immune evasion. Additionally, CAFs utilize glucose and glutamine, potentially funneling metabolites to fuel tumor cell growth, highlighting the complex interplay of metabolism and immune regulation in the TME that supports tumor progression. TME, tumor microenvironment; CAF, cancer-associated fibroblast; MCT, monocarboxylate transporter; GPR81, G protein-coupled receptor 81, PD-1, programmed death-1, PD-L1, programmed death ligand 1

Possible Homo sapiens genes, matched automatically to the figure's text: KAT2B, SLC16A11, SLC16A4, SLC16A3, TALDO1, LRSAM1, HCAR1, PDCD1, RPL17, CD274
